C1b-C1x:O1a+*-*+C1z:C1z-C2y; C1x-C1y:*-C1z:C2y+N1y-C1z+N1y; C1x-C2x:*-*:C1x+C1y-C1x+C2x; C1y-C2x:C1z-*:C1x+C2y-C2x+C1z; C1z-C2y:C1y-*:C1b+C7a+C8y-C1x+C7a+C2y; C2b-C1b:*-*:C1a+C2y-C1a+C1z; C2y-C1z:*-C1x:C1x+C1y+C2b-C1y+C2x+C1b; C8y-C1z:*-C1y:C1x+C8y+C8y-C1x+C2y+C8y
KEGG reaction class RC02027 (atom-type changes at the reaction centre, the different atoms and the matched atoms)

Substrate-product pairs
Tabersonine / Stemmadenine

Reactions
Stemmadenine <=> Tabersonine (R05853)
